Reaction: GTP + Thioredoxin = dGTP + Thioredoxin disulfide + H2O
Mass and charge balanced.
Compounds:
- GTP (MNXM1103553; chebi:37565), C10H12N5O14P3, charge -4, SMILES NC1=NC2=C(N=CN2[C@@H]2O[C@H](COP(=O)([O-])OP(=O)([O-])OP(=O)([O-])[O-])[C@@H](O)[C@H]2O)C(=O)N1
- Thioredoxin (MNXM741334; keggC:C00342), C10H14N4O4S2*4, charge 0, SMILES [*]N[C@@H](CS)C(=O)N[C@@H]([*])C(=O)N[C@@H]([*])C(=O)N[C@@H](CS)C([*])=O
- dGTP (MNXM344; chebi:61429), C10H12N5O13P3, charge -4, SMILES NC1=NC2=C(N=CN2[C@H]2C[C@H](O)[C@@H](COP(=O)([O-])OP(=O)([O-])OP(=O)([O-])[O-])O2)C(=O)N1
- Thioredoxin disulfide (MNXM729077; keggC:C00343), C10H12N4O4S2*4, charge 0, SMILES [*]N[C@H]1CSSC[C@@H](C([*])=O)NC(=O)[C@H]([*])NC(=O)[C@H]([*])NC1=O
- H2O (WATER; mnx:WATER), H2O, charge 0, SMILES [H]O[H]

The same reaction in each source database:
- KEGG: dGTP + Thioredoxin disulfide + H2O <=> GTP + Thioredoxin

Names: 2'-deoxyguanosine 5'-triphosphate:oxydized-thioredoxin 2'-oxidoreductase; ribonucleoside-triphosphate reductase (thioredoxin)
EC numbers: 1.17.4.2 (ribonucleoside-triphosphate reductase (thioredoxin))
Source identifiers: KEGG R02020
MetaNetX MNXR146343
